NRF2-Related Epigenetic Modifications in Cardiac and Vascular Complications of Diabetes Mellitus
NRF2-Related Epigenetic Modifications in Cardiac and Vascular Complications of Diabetes Mellitus. Jie Wang, et al. Front Endocrinol (Lausanne). 2021;12:598005. PMC8269153, F3

NRF2-related epigenetic mechanisms in diabetic vascular complications. Inhibition of HDAC activity by NaB increases the occupancy of AHR and P300 at nfe2l2 promoter to promote the transcriptional activation of nfe2l2, thus protecting against diabetic arterial injuries. miR-24 stimulates the NRF2/HO-1 signaling pathway to prevent oxidative stress induced by diabetic arterial injuries. miR-200a regulates the Keap1/NRF2 axis to prevent inflammation, thus improving diabetic BBB damage. The lncRNA MEG3 inhibits DR-induced apoptosis via downregulating the miR-93/NRF2 pathway. Histone methylation of the Keap1 promoter region increases Keap1 expression and subsequently inhibits the activity of NRF2 to aggravate oxidative stress in DR. C66 upregulates NRF2 expression to protect against DN-induced oxidative stress by increasing miR-200a expression. The upregulation of miR-200a-3p/141-3p modulates the NRF2 to protect against DN. Omentin-1 downregulates miR-27a and subsequently increases NRF2 expression to inhibit oxidative stress and inflammation in DN. The lncRNA MIAT improves DN by stimulating NRF2. The lncRNA Blnc1 reduces NRF2 expression to cause oxidative stress and inflammation in DN. NaB, sodium butyrate; HDAC, histone deacetylase; AHR, aryl hydrocarbon receptor; NRF2, nuclear factor erythroid 2-related factor 2; miR, microRNA; lncRNA MIAT, long non-coding RNA myocardial infarction-associated transcript; HO-1, heme oxygenase-1; Keap1, Kelch-like ECH-associated protein 1; BBB, blood-brain barrier.

Automatic matches of the figure's words to Homo sapiens gene names (unchecked): AHR, KEAP1, MEG3
